MNXR192718: geranyl diphosphate:tRNA 5-methylaminomethyl-2-thiouridine34 geranyltransferase

Reaction: (2E)-geranyl diphosphate + tRNA containing 5-[(methylamino)methyl]-2-thiouridylate = 5-Methylaminomethyl-2-(S-geranyl)thiouridine in tRNA + diphosphate
Mass and charge balanced.
Compounds:
- (2E)-geranyl diphosphate (MNXM100; chebi:58057), C10H17O7P2, charge -3, SMILES CC(C)=CCC/C(C)=C/COP(=O)([O-])OP(=O)([O-])[O-]
- tRNA containing 5-[(methylamino)methyl]-2-thiouridylate (MNXM1104921; keggC:C04728), C21H34N3O20P3S*2, charge 0, SMILES [*][C@@H]1O[C@H](COP(=O)(O)O[C@H]2[C@@H](O)[C@H](N3C=C(CNC)C(=O)NC3=S)O[C@@H]2COP(=O)(O)O[C@H]2[C@@H](O)[C@H]([*])O[C@@H]2COP(=O)(O)O)[C@@H](O)[C@H]1O
- 5-Methylaminomethyl-2-(S-geranyl)thiouridine in tRNA (MNXM1133127; keggC:C22266), C31H50N3O20P3S*2, charge 0, SMILES [*][C@@H]1O[C@H](COP(=O)(O)O[C@H]2[C@@H](O)[C@H](N3C=C(CNC)C(=O)N=C3SC/C=C(\C)CCC=C(C)C)O[C@@H]2COP(=O)(O)O[C@H]2[C@@H](O)[C@H]([*])O[C@@H]2COP(=O)(O)O)[C@@H](O)[C@H]1O
- diphosphate (MNXM11; chebi:33019), HO7P2, charge -3, SMILES [H]OP(=O)([O-])OP(=O)([O-])[O-]
EC numbers: 2.9.1.3 (tRNA 2-selenouridine synthase)

The same reaction in each source database:
- KEGG R12581 (geranyl diphosphate:tRNA 5-methylaminomethyl-2-thiouridine34 geranyltransferase): Geranyl diphosphate + tRNA containing 5-[(methylamino)methyl]-2-thiouridylate <=> 5-Methylaminomethyl-2-(S-geranyl)thiouridine in tRNA + Diphosphate
